chloroxylenol
Mus musculus, Comparative Toxicogenomics Database, MeSH C007027

Interactions in context:
- chloroxylenol binds to and results in increased activity of NR1I2 protein (PMID 33049310)
- chloroxylenol binds to and results in increased activity of PPARG protein (PMID 33049310)
